Curated chemical-gene interactions, Comparative Toxicogenomics Database
Organism: organism not stated

The compound binds to protein:
- ALDH1A1 (PMID 23295229)

The compound affects the activity of protein:
- SIRT1 (PMID 23834033)

The compound results in increased activity of protein:
- XDH (PMID 11173977)

Interactions in context:
- Magnesium affects the reaction [the compound binds to ALDH1A1 protein] (PMID 23295229)
- ENOX2 protein results in increased oxidation of the compound (PMID 16873929)
- [G6PD protein co-treated with Glucose-6-Phosphate] results in increased chemical synthesis of the compound (PMID 23295224)
- [ITPR1 protein binds to GAPDH protein] which results in increased abundance of the compound (PMID 15677321)
- NAMPT protein results in increased chemical synthesis of the compound (PMID 23834033)
- the compound results in increased activity of and results in increased ADP-ribosylation of PARP1 protein (PMID 25440059)
- N-(oxo-5,6-dihydrophenanthridin-2-yl)-N,N-dimethylacetamide hydrochloride inhibits the reaction [the compound results in increased activity of PARP1 protein] (PMID 25440059)
- PARP1 protein affects the metabolism of and results in increased cleavage of the compound (PMID 16026317)
- PARP1 protein results in decreased abundance of the compound (PMID 17430113)
- [the compound results in increased activity of XDH protein] which results in increased abundance of Superoxides (PMID 11173977)

Effects on cell and tissue processes:
- [GAPDH protein co-treated with the compound co-treated with ITPR1 protein] results in increased calcium-mediated signaling (PMID 15677321)
- [[ITPR1 protein binds to GAPDH protein] which results in increased abundance of the compound] which affects calcium-mediated signaling (PMID 15677321)
- the compound promotes the reaction [[wedelolactone co-treated with Copper] results in increased cellular response to DNA damage stimulus] (PMID 22733624)
- [ENOX2 protein affects electron transport chain] which results in increased abundance of the compound, in Cell Membrane (PMID 20518072)
- [Glucagon results in increased gluconeogenesis] which results in increased chemical synthesis of the compound (PMID 8931639)
- [[TNF protein results in increased indoleamine 2,3-dioxygenase activity] which results in decreased abundance of Tryptophan] which results in decreased abundance of the compound (PMID 17430113)
- [2-nitro-3-methylimidazo(4,5-f)quinoline co-treated with the compound co-treated with Copper] results in increased nucleic acid phosphodiester bond hydrolysis (PMID 10387001)
- the compound deficiency results in increased positive regulation of necrotic cell death (PMID 17430113)

Compound: NAD (MeSH D009243)
